Dcdc2-Dvl3 complex
Mus musculus, CORUM

Functions: Wnt signaling pathway
Cell line: NIH 3T3 cells
Purification: coimmunoprecipitation
Reference: PMID 25557784

Subunits (2):
- Dcdc2a (doublecortin domain containing 2a): Doublecortin domain-containing protein 2
- Dvl3 (dishevelled segment polarity protein 3): Segment polarity protein dishevelled homolog DVL-3
